patellamide A and C biosynthesis (MetaCyc pathway; reactions matched in BKMS-react)

1. ATP + patellamide C precursor peptide (PatE) = ADP + phosphate + patellamide C precursor peptide containing azoline residues + H+
   enzyme: oxazoline synthase (EC 6.2.2.2)
   note: natural substrates, generic
   ids: MetaCyc RXN-21191
2. prepatellamide A containing thiazoline residues + dioxygen = prepatellamide A containing thiazole residues + hydrogen peroxide
   enzyme: oxazoline dehydrogenase (EC 1.3.3.16)
   note: natural substrates, generic
   ids: MetaCyc RXN-21192
3. prepatellamide C containing thiazoline residues + dioxygen = patellamide C precursor peptide containing thiazole residues + hydrogen peroxide
   enzyme: oxazoline dehydrogenase (EC 1.3.3.16)
   note: natural substrates, generic
   ids: MetaCyc RXN-21196
4. ATP + patellamide A precursor peptide (PatE) = ADP + phosphate + patellamide A precursor peptide containing azoline residues + H+
   enzyme: oxazoline synthase (EC 6.2.2.2)
   note: natural substrates, generic
   ids: MetaCyc RXN-21195
5. patellamide C precursor peptide containing azoline residues + H2O = patellamide C precursor peptide lacking leader peptide + peptide
   enzyme: no enzyme assigned
   note: natural substrates, generic
   ids: MetaCyc RXN-21197
6. prepatellamide A containing thiazole residues = patellamide A
   enzyme: no enzyme assigned
   note: natural substrates, generic
   ids: MetaCyc RXN-21190
7. patellamide C precursor peptide containing thiazole residues = patellamide C
   enzyme: no enzyme assigned
   note: natural substrates, generic
   ids: MetaCyc RXN-21199
8. patellamide A precursor peptide containing azoline residues + H2O = patellamide A precursor peptide lacking leader peptide + peptide
   enzyme: no enzyme assigned
   note: natural substrates, generic
   ids: MetaCyc RXN-21193
9. patellamide C precursor peptide lacking leader peptide = prepatellamide C containing thiazoline residues + peptide
   enzyme: no enzyme assigned
   note: natural substrates, generic
   ids: MetaCyc RXN-21198
10. patellamide A precursor peptide lacking leader peptide = prepatellamide A containing thiazoline residues + peptide
   enzyme: no enzyme assigned
   note: natural substrates, generic
   ids: MetaCyc RXN-21194
Gene names in square brackets are Swiss-Prot proteins with that EC number.